A compound

Properties:
  Formula: C10H13N5O5
  Exact mass: 283.0917
  Mol weight: 283.24

Reactions:
  GMP + H2O <=> this compound + Orthophosphate (R01227, EC 3.1.3.5, 3.1.3.-)
  ATP + this compound <=> ADP + GMP (R01228, EC 2.7.1.73)
  this compound + H2O <=> Guanine + D-Ribose (R01677, EC 3.2.2.1, 3.2.2.8)
  this compound + H2O <=> Xanthosine + Ammonia (R02145, EC 3.5.4.15)
  this compound + Orthophosphate <=> Guanine + alpha-D-Ribose 1-phosphate (R02147, EC 2.4.2.1, 2.4.2.15)
  Guanosine 3'-phosphate + H2O <=> this compound + Orthophosphate (R02148, EC 3.1.3.6)

Pathways:
  Purine metabolism (map00230)
  Metabolic pathways (map01100)
  Nucleotide metabolism (map01232)
  ABC transporters (map02010)

Modules:
  Guanine ribonucleotide degradation, GMP => Urate (M00959)
  Pentose bisphosphate pathway (nucleoside degradation), archaea, nucleoside/NMP => 3-PGA/glycerone phosphate (M00968)

Classification:
  Compounds with biological roles > Nucleic acids > Nucleosides > Ribonucleosides

This compound is Guanosine.
KEGG compound C00387

Cross-references:
  CAS: 118-00-3
  PubChem: 3677
  KNApSAcK: C00019679
  PDB-CCD: GMP[PDBj]
  NIKKAJI: J10.076E
